Organism: Arabidopsis thaliana
Source: PlantGSEA

Genes (50):
PKS2, CLH1, psaA, CDF3, HBI1, AT3G54500, HFR1, COR413IM1, THI2.1, scpl31, LHCB2.3, AT1G54020, AT3G12320, AT5G64170, AT5G48900, AT5G50335, CIPK20, AT3G28220, AT5G06980, AOC1, AT1G73480, RR16, EXPA8, FRO6, GI,
PGL5, AT4G12510, petB, AT1G29430, PIF4, AT3G23880, SHY2, psaB, AT5G02760, AT5G57760, MYBL2, JAL23, BEE1, ARR7, AT3G28270, AT1G62770, AT5G24580, ARR6, MBP2, AT1G80130, AT4G11290, AT3G12710, NCED4, AT4G38860, MYB47

Up-regulated genes (top 50)in the albino mutant (Table S2 PubmedID:17468106)

Gene list: TIAN_ALBINO-MUTANT_UP
EluciDating the function of each gene in a genome is important for understanding the whole organism. We previously constructed 4000 disruptant mutants of Arabidopsis by insertion of Ds transposons. Here, we describe a top-down phenomics approach based on metabolic profiling that uses one-dimensional 1H and two-dimensional 1H,13C NMR analyses and transcriptome analysis of albino mutant lines of Arabidopsis. One-dimensional 1H NMR metabolic fingerprinting revealed global metabolic changes in the albino mutants, notably a decrease in aromatic metabolites and changes in aliphatic metabolites. NMR measurements of plants fed with 13C6-glucose showed that the albino lines had dramatically different 13C-labeling patterns and increased levels of several amino acids, especially Asn and Gln. Microarray analysis of one of the albino lines revealed a unique expression profile and showed that changes in the expression of genes encoding metabolic enzymes did not correspond with changes in the levels of metabolites. Collectively, these results suggest that albino mutants lose the normal carbon/nitrogen balance, presumably mainly through lack of photosynthesis. Our study offers an idea of how much the metabolite network is affected by chloroplast function in plants and shows the effectiveness of NMR-based metabolic analysis for metabolite profiling. On the basis of these findings, we propose that future investigations of plant systems biology combine transcriptomic, metabolomic, and phenomic analyses of gene disruptant lines
Authors: Liming Lai and Xijin Ge
Collection: Literature
